Subunit: DEFA5
Organism: Homo sapiens

Complexes listed under this subunit:
- DEFA5 x4 [PDB; PDB:4rbw, PDB:4e83, PDB:5cuj, PDB:2mit, PDB:4e82, PDB:3i5w, PDB:1zmp, PDB:5cum]